dexpanthenol
Rattus norvegicus, Comparative Toxicogenomics Database, MeSH C007288

Interactions in context:
- dexpanthenol inhibits the reaction [Nicotine results in decreased expression of ALB protein] (PMID 38229321)
- dexpanthenol inhibits the reaction [Nicotine results in increased expression of BAX protein] (PMID 38229321)
- dexpanthenol inhibits the reaction [Nicotine results in increased expression of CASP9 protein] (PMID 38229321)
- dexpanthenol inhibits the reaction [Nicotine results in increased expression of GPT protein] (PMID 38229321)

Effects on cell and tissue processes:
- dexpanthenol inhibits the reaction [[Nicotine results in increased detection of oxidative stress] which results in increased abundance of Malondialdehyde], in Liver (PMID 38229321)
- [Isoproterenol affects pantothenate metabolic process] which results in decreased abundance of dexpanthenol, in Heart (PMID 32924446)
